microvillus organization, termninal web assembly enabled by rab11fip5a, rab11fip5b (D. rerio)
GO-CAM causal activity model. Organism: Danio rerio.

Activities:
1. activity of rab11fip5b [mutant phenotype: PMID 32973079]
   is causally upstream of or within microvillus organization [mutant phenotype: PMID 32973079]
2. activity of rab11fip5b [mutant phenotype: PMID 32973079]
   is causally upstream of or within terminal web assembly [mutant phenotype: PMID 32973079]
3. activity of rab11fip5b [mutant phenotype: PMID 32973079]
   is causally upstream of or within digestive tract development [mutant phenotype: PMID 32973079]
4. activity of rab11fip5a [mutant phenotype: PMID 32973079]
   is causally upstream of or within terminal web assembly [mutant phenotype: PMID 32973079]
5. activity of rab11fip5a [mutant phenotype: PMID 32973079]
   is causally upstream of or within microvillus organization [mutant phenotype: PMID 32973079]
6. activity of rab11fip5a [mutant phenotype: PMID 32973079]
   is causally upstream of or within digestive tract development [mutant phenotype: PMID 32973079]
Other statements:
- digestive tract development
- microvillus organization
- molecular_function
- rab11fip5b
- terminal web assembly

Gene products: rab11fip5a, rab11fip5b